Network: Histamine biosynthesis
KEGG network element N01729, Homo sapiens
Type: Reference

Definition:
His -- HDC -> Histamine

Steps:
1) His (L-Histidine) is converted or moved to Histamine by HDC.

Metabolites:
- L-Histidine (C00135)
- Histamine (C00388)

Genes:
- HDC; histidine decarboxylase (GeneID 3067)

Network maps:
- Histidine metabolism (nt06037)

Pathways:
- Histidine metabolism (hsa00340)

References:
- Ercan-Sencicek AG et al. L-histidine decarboxylase and Tourette's syndrome. N Engl J Med 362:1901-8 (2010) doi:10.1056/NEJMoa0907006
